Caption: The effects of bacteria-derived toxins on cancerous cells. (A) Ras/Rap1-specific endopeptidase (RRSP) toxin secreted by Vibrio vulnificus blocks the RAS signal transduction pathway, leading to the abrogation of key signaling modulators (especially Raf) and a reduction in cell proliferation, differentiation, and, ultimately, survival. (B) Apoptosis induced by excessive osmotic pressure caused by the action of pore-forming toxins such as Clostridium perfringens enterotoxin (CPE) and Aeromonas hydrophila aerolysin. (C) The receptor-mediated internalization of diphtheria toxin (DT)-based immunotoxin blocks protein synthesis via inducing the ADP-ribosylation of elongation factor-2 (EF-2), leading to ADP-ribosyl transferase-mediated apoptosis. (D) Other bacterial toxins, such as toxin A (produced by Clostridium difficile), can induce mitochondria damage and, subsequently, cell death. (E) The cytotoxic necrotizing factor (CNF) is a bacterial single-chain exotoxin produced by Gram-negative bacteria, such as Escherichia coli, and promotes oncogenesis through inducing the activation and proliferation of host cells via a Rho-GTPase-dependent mechanism.
Paper: Bacteria-derived chimeric toxins as potential anticancer agents. Saeed Khoshnood, et al. Front Oncol. 2022;12:953678. PMC9491211, F2
Pathway figure: Bacteria-derived chimeric toxins as potential anticancer agents
